Pathway: (R)-pantothenate biosynthesis
Organism: Rhizobium johnstonii (strain DSM 114642 / LMG 32736 / 3841) (Rhizobium leguminosarum bv. viciae)

Class: Cofactor biosynthesis

Sub-pathway: (R)-pantoate from 3-methyl-2-oxobutanoate
Step 1 of 2: 3-methyl-2-oxobutanoate hydroxymethyltransferase, gene panB (pRL120360), UniProt Q1M4A0, EC 2.1.2.11
  (6R)-5,10-methylene-5,6,7,8-tetrahydrofolate + 3-methyl-2-oxobutanoate + H2O = 2-dehydropantoate + (6S)-5,6,7,8-tetrahydrofolate [RHEA:11824]
  Cofactors: Mg(2+)
  Location: Cytoplasm
  Evidence for the pathway: by sequence model

Sub-pathway: (R)-pantothenate from (R)-pantoate and beta-alanine
Step 1 of 1: Pantothenate synthetase, gene panC (pRL120359), UniProt Q1M4A1, EC 6.3.2.1
  (R)-pantoate + beta-alanine + ATP = (R)-pantothenate + AMP + diphosphate + H(+) [RHEA:10912]
  Location: Cytoplasm
  Evidence for the pathway: by sequence model
